# Hereditary Autosomal Dominant Spastic Paraplegia
Organism: Homo sapiens
Source: DisGeNet, disease

Members (5):
1. CYP7B1, MFN2, PNPLA6, PQBP1, TECPR2